BBS2 (Bardet-Biedl syndrome 2)
Signalling relations curated in SPIKE. Organism: Homo sapiens.

Interacts with: PSME3 (IP) [PMID 16189514, 16713569]